CRYAB (crystallin alpha B)
Homo sapiens, OmniPath curated transcription factor targets

Targets, with the resources that list them (1):
- EIF4EBP2 (eukaryotic translation initiation factor 4E binding protein 2): KEGG
